A compound

Properties
Formula: C5H8NO4R

Reactions
this compound + 2-Oxoglutarate + Oxygen <=> (3R)-3-{[Carboxy(hydroxy)methyl]amino}fatty acid + Succinate + CO2 (R13012, EC 1.14.11.78)
this compound + 2 2-Oxoglutarate + 2 Oxygen <=> (3R)-3-Isocyanyl-fatty acid + 2 Succinate + 3 CO2 + 2 H2O (R13014, EC 1.14.11.78)
this compound + Acyl-carrier protein <=> trans-2,3-Dehydroacyl-[acyl-carrier protein] + Glycine + H2O (R13038, EC 4.3.2.11)

Name of this compound: (3R)-3-[(Carboxylmethyl)amino]fatty acid
KEGG compound C22516

Comment
Generic compound in reaction hierarchy

Cross-references
PubChem: 497619875
